Category: Prolactin
Organism: Homo sapiens
Source: NetPath pathway

Members (117):
AGAP2, AKT1, BRAF, BTRC, CAMLG, CASP3, CASP8, CASP9, CBL, CCND1, CD3E, CHIT1, CISH, CPAP, CREBBP, CTSD, DNM2, EGFR, EIF4EBP1, ELK1, EP300, ERBB2, ERBB4, ESR1, FBXW11, FLNA, FOS, FOXO3, FYN, GAB2, GRB2, GSK3B, HLTF, HMGN2, HRAS, IGBP1, IRS1, IRS2, ITGB1, JAK1, JAK2, JUN, KHDRBS1, LPL, LYN, MAP2K1, MAP2K2, MAPK1, MAPK14, MAPK3
MAPK4, MAPK7, MAPK8, MAPK9, MTOR, MYB, MYC, NCK1, NDUFAF4, NEK3, NFATC2, NFKB1, NFKBIA, NFKBIB, PAK1, PIAS3, PIK3CA, PIK3CB, PIK3CG, PIK3R1, PIK3R2, PLAU, PPIA, PPIB, PPP2CA, PRKCA, PRKCB, PRKCD, PRKCE, PRL, PRLR, PTK2, PTPN1, PTPN11, PTPN2, PTPN6, PXN, RAC1, RAF1, RB1, RELA, RPS6, RPS6KA2, RPS6KB1, SERPINE1, SH2B1, SHC1, SIRPA, SLC12A2, SOCS1
SOCS2, SOCS3, SOCS7, SOS1, SRC, STAT1, STAT3, STAT5A, STAT5B, TEC, THRB, TYK2, VAV1, VAV2, YWHAG, YWHAZ, ZAP70